Caption: Catabolic pathways encoded by the MAGs of termite gut Bathyarchaeia. The circles next to each enzyme indicate the presence of the coding genes in all, some, or none of the phylotypes of TB1 and TB2 (more details in ). Gray shading indicates pathways that are absent from all MAGs. The directionality of Fpo-like hydrogenase (Hfo) and ATP (synth)ase is discussed in the text. Dashed lines with question marks indicate hypothetical interactions. MFR, methanofuran; H4MPT, tetrahydromethanopterin (archaeal pathway); THF, tetrahydrofolate (bacterial pathway). A detailed list of genes present/absent in the respective MAGs is provided as ().
Paper: Metabolic Potential for Reductive Acetogenesis and a Novel Energy-Converting [NiFe] Hydrogenase in Bathyarchaeia From Termite Guts – A Genome-Centric Analysis. Hui Qi Loh, et al. Front Microbiol. 2020;11:635786. PMC7886697, F4
Pathway figure: Catabolic pathways encoded by the MAGs of termite gut Bathyarchaeia
